3-(4-dimethylamino-naphthalen-1-ylmethylene)-1,3-dihydro-indol-2-one
Rattus norvegicus, Comparative Toxicogenomics Database, MeSH C441602

3-(4-dimethylamino-naphthalen-1-ylmethylene)-1,3-dihydro-indol-2-one results in increased phosphorylation of protein:
- Akt1, Flt4, Gsk3b (PMID 25268128)

Interactions in context:
- 3-(4-dimethylamino-naphthalen-1-ylmethylene)-1,3-dihydro-indol-2-one promotes the reaction [Guanosine Triphosphate binds to RHOA protein] (PMID 25268128)

Effects on cell and tissue processes:
- 3-(4-dimethylamino-naphthalen-1-ylmethylene)-1,3-dihydro-indol-2-one results in decreased actin cytoskeleton organization, in Neuroglia, Cell Line, Tumor (PMID 25268128)
- [3-(4-dimethylamino-naphthalen-1-ylmethylene)-1,3-dihydro-indol-2-one results in decreased actin cytoskeleton organization] which affects regulation of cell shape, in Neuroglia, Cell Line, Tumor (PMID 25268128)
- [3-(4-dimethylamino-naphthalen-1-ylmethylene)-1,3-dihydro-indol-2-one results in decreased cell population proliferation] which results in increased apoptotic process, in Epithelium, Cell Line, Tumor (PMID 15386354)
- 3-(4-dimethylamino-naphthalen-1-ylmethylene)-1,3-dihydro-indol-2-one results in increased apoptotic process, in Epithelium, Cell Line, Tumor (PMID 15386354)
- 3-(4-dimethylamino-naphthalen-1-ylmethylene)-1,3-dihydro-indol-2-one inhibits the reaction [VEGFD protein results in increased cell population proliferation], in Myofibroblasts, Cells, Cultured (PMID 26724950)
- 3-(4-dimethylamino-naphthalen-1-ylmethylene)-1,3-dihydro-indol-2-one results in decreased cell population proliferation, in Epithelium, Cell Line, Tumor (PMID 15386354)
- 3-(4-dimethylamino-naphthalen-1-ylmethylene)-1,3-dihydro-indol-2-one results in increased cell population proliferation, in Epithelium, Cell Line, Tumor (PMID 15386354)
- [N-(2,4-difluorophenyl)-N'-(4-((6,7-dimethoxy-4-quinolyl)oxy)-2-fluorophenyl)urea co-treated with 3-(4-dimethylamino-naphthalen-1-ylmethylene)-1,3-dihydro-indol-2-one] inhibits the reaction [VEGFD protein results in increased cell population proliferation], in Myofibroblasts, Cells, Cultured (PMID 26724950)
- 3-(4-dimethylamino-naphthalen-1-ylmethylene)-1,3-dihydro-indol-2-one inhibits the reaction [VEGFD protein results in increased collagen biosynthetic process], in Myofibroblasts, Cells, Cultured (PMID 26724950)
- [N-(2,4-difluorophenyl)-N'-(4-((6,7-dimethoxy-4-quinolyl)oxy)-2-fluorophenyl)urea co-treated with 3-(4-dimethylamino-naphthalen-1-ylmethylene)-1,3-dihydro-indol-2-one] inhibits the reaction [VEGFD protein results in increased collagen biosynthetic process], in Myofibroblasts, Cells, Cultured (PMID 26724950)
- [3-(4-dimethylamino-naphthalen-1-ylmethylene)-1,3-dihydro-indol-2-one affects mitotic cell cycle process] which results in decreased G0 to G1 transition, in Neuroglia, Cell Line, Tumor (PMID 25268128)
- [3-(4-dimethylamino-naphthalen-1-ylmethylene)-1,3-dihydro-indol-2-one affects mitotic cell cycle process] which results in increased G2/M transition of mitotic cell cycle, in Neuroglia, Cell Line, Tumor (PMID 25268128)
- 3-(4-dimethylamino-naphthalen-1-ylmethylene)-1,3-dihydro-indol-2-one results in decreased microtubule cytoskeleton organization, in Neuroglia, Cell Line, Tumor (PMID 25268128)
- [3-(4-dimethylamino-naphthalen-1-ylmethylene)-1,3-dihydro-indol-2-one results in decreased microtubule cytoskeleton organization] which affects regulation of cell shape, in Neuroglia, Cell Line, Tumor (PMID 25268128)
- 3-(4-dimethylamino-naphthalen-1-ylmethylene)-1,3-dihydro-indol-2-one affects mitotic cell cycle process, in Neuroglia, Cell Line, Tumor (PMID 25268128)
- 3-(4-dimethylamino-naphthalen-1-ylmethylene)-1,3-dihydro-indol-2-one affects regulation of cell shape, in Neuroglia, Cell Line, Tumor (PMID 25268128)
